Pathway figure: Genetic determinants of cardiovascular risk in SLE
Paper: Genetics in systemic lupus erythematosus: entering the borough of cardiovascular risk. Giuseppe A. Ramirez. Ann Transl Med. 2018 Nov;6(Suppl 1):S14. PMC6291580, F1
Candidate Homo sapiens genes, from OCR of the figure and alias matching: SRP54-AS1, FAM177A1, IFNR, IRF8, STAT4, IFNG, IL19, HLA-A

Caption: Potential genetic determinants of cardiovascular risk in SLE. The picture summarises some of the main potential pathways under genetic control and potentially involved in cardiovascular risk in patients with SLE. Genes marked with (^) have been showed to be involved in general SLE susceptibility. For genes marked with (*), evidence has been provided for a potential specific involvement in cardiovascular risk in patients with SLE. Polymorphisms in genes involved in antigen recognition (such as mannose-binding lectin, MBL, or C-reactive protein, CRP) and presentation (human leukocyte antigen, HLA) constitute examples of this latter category and might be pathogenic by affecting macrophage (Mϕ) and dendritic cell (DC) function. Several mechanisms of potential vascular pathogenic significance have been linked to IFNα pathways. IFNα has previously been linked to endothelial dysfunction and enhanced release of pro-inflammatory microparticles (EMP). The STAT4 pathway downstream IFNα-receptor plays a crucial role in T-helper 1 cell function and promotion of Mϕ activation through IFNγ. Recent evidence suggests an association between polymorphisms in the SRP54-AS1 gene and ischaemic events in patients with SLE. Impaired regulatory response to IFNα due to defective binding of STAT1 to SRP54-AS1 sequence has been proposed as a potential mechanism accounting for the observed phenotype-genotype association. SRP54-AS1 might have a regulatory role in multiple cell lines including B and T cells and Mϕs. In addition, its defective activation in vessels affects the expression of the neighbour gene FAM177A1, which could contribute to vascular inflammation. Impaired binding of transcription factors might also be the key mechanism for the pathogenicity of some novel SNPs in the IL19 gene. IL19 sequence regulation is thought to affect IL10 expression and ultimately B cell activation, proliferation and production of autoantibodies including anti-phospholipid antibodies (aPL). Among potential transcription factors binding to IL19 sequence, IKZF3 is of particular interest due to its known association with SLE and its functional place downstream IFNα and IRF8, the latter being another recently described locus for potential cardiovascular susceptibility in patients with SLE. aPL, anti-phospholipid antibodies; B, B-lymphocyte; CRP, C-reactive protein; DC, dendritic cell; EMP, endothelium-derived microparticles; HLA, human leukocyte antigen; IFNα, interferon α; IFNαR, interferon α receptor; IFNγ, interferon γ; IFNγR, interferon γ receptor; IKZF3, Ikaros family zinc finger 3; IL, interleukin; IRF8, interferon-regulatory factor 8; MBL, mannose-binding lectin; Mϕ, macrophage; SRP54-AS1, signal recognition particle 54 - antisense 1; STAT 1,4, signal transducer and activator of transcription 1,4; T, T-lymphocyte.
